# Rho GTPase-activating protein 12/27
KEGG ortholog K20636
Symbol: ARHGAP12_27

Functional classification
* KEGG Orthology (KO) > Brite Hierarchies > Protein families: genetic information processing > Membrane trafficking
* Membrane trafficking > Others > Rho GTPase associated proteins > Rho GTPase-activating proteins

Genes in model organisms
* Homo sapiens (human): ARHGAP27, ARHGAP12
* Mus musculus (house mouse): Arhgap27, Arhgap12
* Caenorhabditis elegans (nematode): tag-325
* Rattus norvegicus (rat): Arhgap27, Arhgap12
* Danio rerio (zebrafish): arhgap12b, arhgap12a, arhgap27, arhgap27l

Cross-references
* GO: 0005096

References
* Gentile A et al. Met-driven invasive growth involves transcriptional regulation of Arhgap12. Oncogene 27:5590-8 (2008) doi:10.1038/onc.2008.173
* Sakakibara T et al. Identification and characterization of a novel Rho GTPase activating protein implicated in receptor-mediated endocytosis. FEBS Lett 566:294-300 (2004) doi:10.1016/j.febslet.2004.03.101
